# C1x-C2b:*-*:C1x+C1z-C1b+C2c; C1z-C2c:C2y-*:C1a+C1a+C1x-C1a+C1a+C2b; C2y-C2b:C1z-*:C2b+C2y-C2b+C2c
KEGG reaction class RC01004 (atom-type changes at the reaction centre, the different atoms and the matched atoms)

## Substrate-product pairs
  beta-Carotene / gamma-Carotene
  all-trans-Neurosporene / beta-Zeacarotene
  Lycopene / gamma-Carotene
  alpha-Carotene / delta-Carotene
  Torulene / 3,4-Dehydrolycopene
  R.g.-Keto I / Thiothece-474

## Reactions
  gamma-Carotene <=> beta-Carotene (R03824)
  all-trans-Neurosporene <=> beta-Zeacarotene (R04801)
  Lycopene <=> gamma-Carotene (R05341)
  delta-Carotene <=> alpha-Carotene (R06962)
  R.g.-Keto I <=> Thiothece-474 (R07848)
  3,4-Dehydrolycopene <=> Torulene (R10508)

## Pathways
  Carotenoid biosynthesis (rn00906)
  Metabolic pathways (rn01100)
  Biosynthesis of secondary metabolites (rn01110)

## Orthologs
  lycopene beta-cyclase [EC:5.5.1.19] (K06443)
  lycopene cyclase CruA [EC:5.5.1.19] (K14605)
  lycopene cyclase CruP [EC:5.5.1.19] (K14606)
  15-cis-phytoene synthase / lycopene beta-cyclase [EC:2.5.1.32 5.5.1.19] (K17841)
  lycopene beta-cyclase [EC:5.5.1.19] (K22502)
